Organism: Saccharomyces cerevisiae S288C
Location: Cytoplasmic
General function: Energy production and conversion
Specific function: Non-catalytic subunit of the peripheral V1 complex of vacuolar ATPase. V-ATPase is responsible for acidifying a variety of intracellular compartments in eukaryotic cells. It is an electrogenic proton pump that generates a proton motive force of 180 mv, inside positive and acidic, in the vacuolar membrane vesicles

Gene Ontology
Component: macromolecular complex; protein complex; proton-transporting two-sector ATPase complex, catalytic domain; proton-transporting two-sector ATPase complex; proton-transporting V-type ATPase, V1 domain
Function: catalytic activity; hydrolase activity, acting on acid anhydrides, catalyzing transmembrane movement of substances; transporter activity; transmembrane transporter activity; substrate-specific transmembrane transporter activity; ion transmembrane transporter activity; cation transmembrane transporter activity; hydrolase activity; inorganic cation transmembrane transporter activity; hydrolase activity, acting on acid anhydrides; monovalent inorganic cation transmembrane transporter activity; nucleoside binding; hydrogen ion transmembrane transporter activity; purine nucleoside binding; adenyl nucleotide binding; adenyl ribonucleotide binding; ATP binding; proton-transporting ATPase activity, rotational mechanism; hydrogen ion transporting ATP synthase activity, rotational mechanism; binding
Process: establishment of localization; nucleotide metabolic process; transport; purine nucleotide metabolic process; purine nucleotide biosynthetic process; purine nucleoside triphosphate biosynthetic process; hydrogen transport; purine ribonucleoside triphosphate biosynthetic process; proton transport; ATP biosynthetic process; ATP synthesis coupled proton transport; purine nucleoside triphosphate metabolic process; purine ribonucleoside triphosphate metabolic process; ATP metabolic process; nitrogen compound metabolic process; cellular nitrogen compound metabolic process; nucleobase, nucleoside, nucleotide and nucleic acid metabolic process; metabolic process; nucleobase, nucleoside and nucleotide metabolic process; nucleoside phosphate metabolic process

References
PMID 2521486, PMID 8091856, PMID 7813418, PMID 17322287, PMID 1371275, PMID 2141385, PMID 11283612, PMID 14562106, PMID 15665377, PMID 17330950, PMID 17287358, PMID 17563356, PMID 18407956

Protein: V-type proton ATPase subunit B (VMA2, YBR127C, UniProt P16140); also called V-ATPase subunit B, V-ATPase 57 kDa subunit, Vacuolar proton pump subunit B